dimethoxon
Rhopalosiphum padi, Comparative Toxicogenomics Database, MeSH C002302

Interactions in context:
- ACE1 gene mutant form results in decreased susceptibility to dimethoxon (PMID 17546082)
